Pathway: glycerol degradation via glycerol kinase pathway
Organism: Streptococcus pyogenes serotype M28 (strain MGAS6180)

Class: Polyol metabolism

Sub-pathway: sn-glycerol 3-phosphate from glycerol
Step 1 of 1: Glycerol kinase, gene glpK (M28_Spy1424), UniProt Q48RX6, EC 2.7.1.30
  glycerol + ATP = sn-glycerol 3-phosphate + ADP + H(+) [RHEA:21644]
  Regulation: Activated by phosphorylation and inhibited by fructose 1,6-bisphosphate (FBP).
  Function: Key enzyme in the regulation of glycerol uptake and metabolism. Catalyzes the phosphorylation of glycerol to yield sn-glycerol 3-phosphate.
  Evidence for the pathway: by sequence model
